MNXR205284: reaction in the MetaNetX namespace

Reaction: prostaglandin G1 = prostaglandin H1 + H2O
Not balanced or not checked.
Compounds:
- prostaglandin G1 (MNXM740262; chebi:133084), C20H33O6, charge -1, SMILES CCCCC[C@@H](/C=C/[C@@H]1[C@@H](CCCCCCC(=O)[O-])[C@@H]2C[C@H]1OO2)OO
- prostaglandin H1 (MNXM740264; chebi:90793), C20H33O5, charge -1, SMILES CCCCC[C@H](O)/C=C/[C@@H]1[C@@H](CCCCCCC(=O)[O-])[C@@H]2C[C@H]1OO2
- H2O (WATER; mnx:WATER), H2O, charge 0, SMILES [H]O[H]

The same reaction in each source database:
- VMH HMR_1393: 2 h + prostaglandin G1 => Water + prostaglandin H1
